Cox8b (MGI:MGI:105958)
Organism: Mus musculus
Type: Gene Ontology causal activity model

Other statements:
- Cox8b (located in mitochondrion (part of brain)) [PMID 14651853]
- Cox8b (located in mitochondrion (part of liver)) [PMID 14651853]
- Cox8b (located in mitochondrion (part of metanephros)) [PMID 14651853]
- Cox8b (located in mitochondrion) [PMID 18614015]